Organism: Homo sapiens
Source: PhosphoSitePlus regulatory sites

Modified sites with a known effect (3):
- S208 phosphorylation: VRLRRNAsSAGRLQG | function: molecular association, regulation; intracellular localization; activity, inhibited | protein binding: 14-3-3 theta (induced); 14-3-3 epsilon (induced) | PMID 15934090; 27270401; 36223753
- S209 phosphorylation: RLRRNASsAGRLQGL | function: molecular association, regulation; intracellular localization | protein binding: 14-3-3 theta (induced) | PMID 15934090
- S242 phosphorylation: SGKMRPRsLEVTIST | function: molecular association, regulation; intracellular localization; activity, inhibited | protein binding: 14-3-3 beta (induced); 14-3-3 theta (induced); 14-3-3 epsilon (induced) | PMID 15934090; 27030597; 27270401; 36342970; 36384121

Protein: MEFV (MEFV innate immunity regulator, pyrin)
Protein type: Actin-binding
UniProt: O15553
